Eukaryotic translation initiation factor 2 subunit 1 (gene EIF2S1, UniProt P05198, HMDBP02276, locus 14q23.3); also called Eukaryotic translation initiation factor 2 subunit alpha, eIF-2-alpha, eIF-2A, eIF-2alpha

Organism: Homo sapiens
Location: Cytoplasmic
General function: Translation, ribosomal structure and biogenesis
Specific function: Functions in the early steps of protein synthesis by forming a ternary complex with GTP and initiator tRNA. This complex binds to a 40S ribosomal subunit, followed by mRNA binding to form a 43S preinitiation complex. Junction of the 60S ribosomal subunit to form the 80S initiation complex is preceded by hydrolysis of the GTP bound to eIF-2 and release of an eIF-2-GDP binary complex. In order for eIF-2 to recycle and catalyze another round of initiation, the GDP bound to eIF-2 must exchange with GTP by way of a reaction catalyzed by eIF-2B
Domains: S1 (PF00575), EIF_2_alpha (PF07541)

Associated metabolites:
Guanosine triphosphate

Gene Ontology:
Component: eukaryotic translation initiation factor 2 complex; macromolecular complex; protein complex
Function: translation factor activity, nucleic acid binding; translation initiation factor activity; binding; nucleic acid binding; rna binding
Process: translation; biosynthetic process; metabolic process; macromolecule biosynthetic process; cellular macromolecule biosynthetic process

References:
PMID 15489334, PMID 19608861, PMID 19690332, PMID 2948954, PMID 15207627, PMID 18032499, PMID 11859078, PMID 15341733